MNXR164391: reaction in the MetaNetX namespace

Reaction: desferricoprogen + Fe(3+) = 3 H(+) + Fe(III)-coprogen
Mass and charge balanced.
Compounds:
- desferricoprogen (MNXM1107862; chebi:83125), C35H56N6O13, charge 0, SMILES CC(=O)N[C@@H](CCCN(O)C(=O)/C=C(\C)CCO)C(=O)OCC/C(C)=C/C(=O)N(O)CCC[C@@H]1NC(=O)[C@H](CCCN(O)C(=O)/C=C(\C)CCO)NC1=O
- Fe(3+) (MNXM1370984; chebi:29034), Fe, charge 3, SMILES [Fe+3]
- H(+) (MNXM1; mnx:PROTON), H, charge 1, SMILES [H+]
- Fe(III)-coprogen (MNXM726880; chebi:83101), C35H53FeN6O13, charge 0, SMILES CC(=O)N[C@@H](CCCN([O-])C(=O)/C=C(\C)CCO)C(=O)OCC/C(C)=C/C(=O)N([O-])CCC[C@@H]1NC(=O)[C@H](CCCN([O-])C(=O)/C=C(\C)CCO)NC1=O.[Fe+3]

The same reaction in each source database:
- MetaCyc RXN-19632: coprogen + Fe3+ => iron(III)-coprogen + 3 H+
